Kinetic measurements of one enzymatic reaction
Gallus gallus: enzyme, GBE (Q5QRU6). Source: Oxygen supply from the bird's eye perspective: globin E is a respiratory protein in the chicken retina (PMID 21622558).
  - forward direction; tissue retina

Reaction: Carbon monoxide + GbE <-> GbE-CO complex (SABIO-RK)